MNXR112365: methylcobalamin:N-acetyldemethylphosphinothricin P-methyltransferase

Reaction: 5'-deoxyadenosine (MNXM1103313) + Vitamin B12r (MNXM1104738) + N-acetyl-L-phosphinothricin (MNXM2844) + L-methionine (MNXM738804) = S-adenosyl-L-methionine (MNXM1363767) + N-acetyl-demethyl-L-phosphinothricin (MNXM4699) + Methylcobalamin (MNXM727391) + e(-) (MNXM861)
Not balanced or not checked.
EC numbers: 2.1.1.326 (N-acetyl-demethylphosphinothricin P-methyltransferase)

The same reaction in each source database:
- KEGG R08873 (methylcobalamin:N-acetyldemethylphosphinothricin P-methyltransferase): N-Acetyldemethylphosphinothricin + Methylcobalamin + S-Adenosyl-L-methionine + H+ + e- <=> N-Acetylphosphinothricin + Cob(II)alamin + 5'-Deoxyadenosine + L-Methionine
- ModelSEED rxn14047 (methylcobalamin:N-acetyldemethylphosphinothricin P-methyltransferase; R08873): S-Adenosyl-L-methionine + e- + Methylcobalamin + N-Adpt = L-Methionine + Vitamin B12r + 5'-Deoxyadenosine + N-Acetylphinothricin
